Diazomethane
KEGG compound C19387

Properties
- Formula: CH2N2
- Exact mass: 42.0218
- Mol weight: 42.04

Cross-references
- CAS: 334-88-3
- PubChem: 124490059
- ChEBI: 73716
- PDB-CCD: 0HQ[PDBj]
